Reaction: S-methyl-5'-thioadenosine + H(+) + H2O = S-methyl-5'-thioinosine + NH4(+)
Mass and charge balanced.
Compounds:
- S-methyl-5'-thioadenosine (MNXM1101977; chebi:17509), C11H15N5O3S, charge 0, SMILES CSC[C@H]1O[C@@H](N2C=NC3=C2N=CN=C3N)[C@H](O)[C@@H]1O
- H(+) (MNXM1; mnx:PROTON), H, charge 1, SMILES [H+]
- H2O (WATER; mnx:WATER), H2O, charge 0, SMILES [H]O[H]
- S-methyl-5'-thioinosine (MNXM2620; chebi:48595), C11H14N4O4S, charge 0, SMILES CSC[C@H]1O[C@@H](N2C=NC3=C2N=CN=C3O)[C@H](O)[C@@H]1O
- NH4(+) (MNXM729302; chebi:28938), H4N, charge 1, SMILES [H][N+]([H])([H])[H]

The same reaction in each source database:
- KEGG: 5'-Methylthioadenosine + H2O <=> 5'-S-Methyl-5'-thioinosine + Ammonia
- MetaCyc: H+ + S-methyl-5'-thioadenosine + H2O => S-methyl-5'-thioinosine + ammonium
- Rhea: S-methyl-5'-thioadenosine + H2O + H(+) = S-methyl-5'-thioinosine + NH4(+)
- ModelSEED: H2O + H+ + 5-Methylthioadenosine = NH3 + 5'-S-Methyl-5'-thioinosine
- ModelSEED: H2O + H+ + 5-Methylthioadenosine = NH4+ + 5'-S-Methyl-5'-thioinosine

Names: S-methyl-5'-thioadenosine amidohydrolase; 5-methylthioadenosine deaminase; MTA deaminase; R09660; S-methyl-5'-thioadenosine deaminase
EC numbers: 3.5.4.31 (S-methyl-5'-thioadenosine deaminase)
Source identifiers: KEGG R09660, MetaCyc RXN-10035, Rhea 25025, ModelSEED rxn16503, ModelSEED rxn43533
MetaNetX MNXR113074
